A mathematical model

Compartments: septum_left; septum_right; cytosole; membrane

Species
- D_ADP_II [cytosole]: symbol D_ADP1; initial 8.18e-07
- D_ATP_II [cytosole]: symbol D_ATP1; initial 8.18e-07
- E_II [cytosole]: symbol E1; initial 4.25e-07
- D_II [cytosole]: symbol D1; initial 0
- DE_II [cytosole]: symbol DE1; initial 0
- D_ADP_II [membrane]: symbol D_ADP2; initial 8.18e-07
- D_ATP_II [membrane]: symbol D_ATP2; initial 8.18e-07
- E_II [membrane]: symbol E2; initial 4.25e-07
- D_II [membrane]: symbol D2; initial 0
- DE_II [membrane]: symbol DE2; initial 0
- D_ADP_II [septum_left]: symbol D_ADP3; initial 8.18e-07
- D_ATP_II [septum_left]: symbol D_ATP3; initial 8.18e-07
- E_II [septum_left]: symbol E3; initial 4.25e-07
- D_II [septum_left]: symbol D3; initial 0
- DE_II [septum_left]: symbol DE3; initial 0
- D_ADP_II [septum_right]: symbol D_ADP4; initial 8.18e-07
- D_ATP_II [septum_right]: symbol D_ATP4; initial 8.18e-07
- E_II [septum_right]: symbol E4; initial 4.25e-07
- D_II [septum_right]: symbol D4; initial 0
- DE_II [septum_right]: symbol DE4; initial 0

Reactions
1. Reaction1_1: D_ATP_II [membrane] => D_II [membrane]
   rate = sigma_d / size_subVolume * D_ATP2
2. Reaction1_2: D_ATP_II [septum_left] => D_II [septum_left]
   rate = sigma_d / size_subVolume * D_ATP3
3. Reaction1_3: D_ATP_II [septum_right] => D_II [septum_right]
   rate = sigma_d / size_subVolume * D_ATP4
4. Reaction2_1: D_ATP_II [membrane] => D_II [membrane]
   rate = sigma_dD * D2 * D_ATP2
5. Reaction2_2: D_ATP_II [septum_left] => D_II [septum_left]
   rate = sigma_dD * D3 * D_ATP3
6. Reaction2_3: D_ATP_II [septum_right] => D_II [septum_right]
   rate = sigma_dD * D4 * D_ATP4
7. Reaction3_1: D_II [membrane] + E_II [membrane] => DE_II [membrane]
   rate = sigma_E * E2 * D2
8. Reaction3_2: D_II [septum_left] + E_II [septum_left] => DE_II [septum_left]
   rate = sigma_E * E3 * D3
9. Reaction3_3: D_II [septum_right] + E_II [septum_right] => DE_II [septum_right]
   rate = sigma_E * E4 * D4
10. Reaction4_1: DE_II [membrane] => D_ADP_II [membrane] + E_II [membrane]
   rate = sigma_de * DE2
11. Reaction4_2: DE_II [septum_left] => D_ADP_II [septum_left] + E_II [septum_left]
   rate = sigma_de * DE3
12. Reaction4_3: DE_II [septum_right] => D_ADP_II [septum_right] + E_II [septum_right]
   rate = sigma_de * DE4
13. Reaction5_1: D_ADP_II [cytosole] => D_ATP_II [cytosole]
   rate = sigma_D_ADP_ATP * D_ADP1
14. Reaction5_2: D_ADP_II [membrane] => D_ATP_II [membrane]
   rate = sigma_D_ADP_ATP * D_ADP2
15. Reaction5_3: D_ADP_II [septum_left] => D_ATP_II [septum_left]
   rate = sigma_D_ADP_ATP * D_ADP3
16. Reaction5_4: D_ADP_II [septum_right] => D_ATP_II [septum_right]
   rate = sigma_D_ADP_ATP * D_ADP4

Parameters
sigma_d = 0.0125 10^-6 metre second^-1; sigma_dD = 9e+06 mole^-1 litre second^-1; sigma_de = 0.7 second^-1; sigma_E = 5.58e+07 mole^-1 litre second^-1; sigma_D_ADP_ATP = 0.5 second^-1

This is DiVentura2011_Min_System_E_coli (BioModels MODEL1101180000).

Publication: PMID 21206490

This is an SBML version with MesoRD annotations of the model described in:
Self-organized partitioning of dynamically localized proteins in bacterial cell division.
Barbara Di Ventura and Victor Sourjik. Molecular Systems Biology 7:457 Jan 2011 doi: 10.1038/msb.2010.111
Abstract:
How cells manage to get equal distribution of their structures and molecules at cell division is a crucial issue in biology. In principle, a feedback mechanism could always ensure equality by measuring and correcting the distribution in the progeny. However, an elegant alternative could be a mechanism relying on self-organization, with the interplay between system properties and cell geometry leading to the emergence of equal partitioning. The problem is exemplified by the bacterial Min system that defines the division site by oscillating from pole to pole. Unequal partitioning of Min proteins at division could negatively impact system performance and cell growth because of loss of Min oscillations and imprecise mid-cell determination. In this study, we combine live cell and computational analyses to show that known properties of the Min system together with the gradual reduction of protein exchange through the constricting septum are sufficient to explain the observed highly precise spontaneous protein partitioning. Our findings reveal a novel and effective mechanism of protein partitioning in dividing cells and emphasize the importance of self-organization in basic cellular processes.
This version of the model was downloaded from the MSB webpage ( http://www.nature.com/msb/journal/v7/n1/datafiles/msb2010111-df5a.xml ). It contains information necessary for simulation encoded in annotations specific to the tool MesoRD ( http://mesord.sourceforge.net/ ).